Pathway: 7-cyano-7-deazaguanine biosynthesis
Organism: Legionella pneumophila (strain Paris)

Class: Purine metabolism

Member: 7-cyano-7-deazaguanine synthase, gene queC (lpp2945), UniProt Q5X101, EC 6.3.4.20
  7-carboxy-7-carbaguanine + NH4(+) + 2 ATP => 7-cyano-7-carbaguanine + 2 AMP + 2 diphosphate + 2 H(+) [RHEA:27982]
  7-carboxy-7-carbaguanine + ATP + H(+) => 7-carboxyadenylyl-7-carbaguanine + diphosphate [RHEA:85175]
  7-carboxyadenylyl-7-carbaguanine + NH4(+) => 7-amido-7-carbaguanine + AMP + 2 H(+) [RHEA:85179]
  7-amido-7-carbaguanine + ATP => 7-iminomethyladenylyl-7-carbaguanine + diphosphate [RHEA:85183]
  7-iminomethyladenylyl-7-carbaguanine => 7-cyano-7-carbaguanine + AMP + H(+) [RHEA:85187]
  Cofactors: Zn(2+)
  Function: Catalyzes the ATP-dependent conversion of 7-carboxy-7-deazaguanine (CDG) to 7-cyano-7-deazaguanine (preQ(0)).
  Evidence for the pathway: by sequence model
